2-methyl-1-((4-methyl-5-isoquinolinyl)sulfonyl)homopiperazine
Bos taurus, Comparative Toxicogenomics Database, MeSH C459092

Interactions in context:
- 2-methyl-1-((4-methyl-5-isoquinolinyl)sulfonyl)homopiperazine inhibits the reaction [AGT protein modified form inhibits the reaction [[Ionomycin results in increased activity of NOS2 protein] which results in increased chemical synthesis of Nitric Oxide]] (PMID 21289285)
- 2-methyl-1-((4-methyl-5-isoquinolinyl)sulfonyl)homopiperazine inhibits the reaction [AGT protein modified form results in increased expression of ARG1 protein] (PMID 21289285)
